Pathway figure: Astragaloside IV inhibits microglia activation via glucocorticoid receptor mediated signaling pathway
Paper: Astragaloside IV inhibits microglia activation via glucocorticoid receptor mediated signaling pathway. Hong-Shuai Liu, et al. Sci Rep. 2016;6:19137. PMC4707476, F10

Caption: On the one hand, after binding to GR, ASI inhibited activation of PI3K and Akt, which reduced downstream phosphorylated I κB and led to the deactivation of NF κB. On the other hand, ASI and GR complex was translocated into nucleus, where it prevented NF κB to bind to its acting element and modulated downstream gene expressions of iNOS, TNFα and IL1β. The graph was made using Pathway Builder Tool 2.0 (Protein Lounge, San Diego, CA).
